Pathway figure: Communication between the gut microbiota and the brain
Paper: Gut Microbiota Dysbiosis: Pathogenesis, Diseases, Prevention, and Therapy. Yao Shen, et al. MedComm (2020). 2025 May;6(5). PMC12006732, F2
Automatic matches of the figure's words to Homo sapiens gene names (unchecked): CRH

Caption: Communication between the gut microbiota and the brain. (A) Signals are transmitted to the enteric nervous system via the vagus nerve and spinal efferent nerves. At the same, gut microbiota components can directly interact with the enteric nervous system and its associated vagal and spinal afferent nerves. (B) Gut microbiota components or metabolites regulate the secretion of neuropeptides. Gut microbiota engage in bidirectional interactions with neuroendocrine signaling pathways mediated by the hypothalamic–pituitary–adrenal (HPA) axis. Abbreviations: CRH, corticotropin releasing hormone; ACTH, adrenocorticotropic hormone. (C) The gut microbiota and its metabolites influence immune homeostasis, leading to localized proinflammatory or anti‐inflammatory immune responses. They can also promote the activation of microglia and astrocytes, exacerbating neuroimmune reactions (created in BioRender. Yang, X. (2025) https://BioRender.com/undefined)
